Text mining of the figure suggests these Homo sapiens genes: NOTCH1, CD40, TRAF2, BIRC2, BTK, LYN, TRAF3, BLNK, SYK, BIRC3, MYD88, IRAK1, IRAK4, BAX, BCL10, MALT1, BCL2, MCL1, SF3B1, FUBP1, DEL13Q14, DLEU2, ATM

Caption: Detailed overview of chronic lymphocytic leukaemia's genetic landscape in the context of signalling network. This figure comprehensively depicts the genetic and molecular aberrations in chronic lymphocytic leukaemia and their involvement in key cellular pathways. The figure illustrates how mutations in specific genes lead to disruptions in several critical cellular processes and signalling pathways: (i) NF-κB Signalling: alterations in BIRC3 and MYD88 lead to disruptions in NF-κB signalling, a pathway essential for B cell survival and proliferation. The pathway's components are depicted, including the interactions between various proteins and the downstream effects on transcription factors. (ii) NOTCH1 Pathway: The NOTCH1 signalling pathway is represented, highlighting the consequences of NOTCH1 mutations. The diagram illustrates the interaction between the NOTCH receptor and its ligand Delta, leading to the cleavage and release of the NOTCH intracellular domain (NICD) and the subsequent activation of genes that promote cell survival and proliferation. (iii) RNA Processing: Aberrations in SF3B1 and XPO1, which are involved in RNA splicing and nuclear export, respectively, are shown to affect the processing and function of RNA within the cell. (iv) DNA Damage Response: The figure details the DNA damage response pathway, showing how mutations in ATM, TP53, impair the cell's ability to respond to and repair DNA damage. It also depicts the connections between these genes and the apoptosis pathway. An element linking RNA processing and the DNA damage response is the SF3B1 mutation combined with ATM deletion, which together drive the accumulation of cen-R-loops. This accumulation disrupts mitotic spindle dynamics and chromosome alignment, thereby cooperating to induce chromosomal instability (CIN). Cen-R-loops interfere with the processes of mitotic spindle formation and chromosome segregation. (v) Apoptosis: The mitochondrial pathway of apoptosis, with a focus on the role of BCL2 and its family members. The binding of venetoclax to BCL2 is emphasised, demonstrating how this interaction leads to mitochondrial outer membrane permeabilisation (MOMP), cytochrome c release, and the subsequent activation of the caspase cascade, ultimately leading to cell death. Figure created in BioRender inspiration from [13, 60, 108]
Paper: Insights into genetic aberrations and signalling pathway interactions in chronic lymphocytic leukemia: from pathogenesis to treatment strategies. Anna Sobczyńska-Konefał, et al. Biomark Res. 2024;12(NA). PMC11682641, F3
Pathway figure: Detailed overview of chronic lymphocytic leukaemia's genetic landscape in the context of signalling network
